Complex: HMGA1-PDX1 complex
Species: Homo sapiens
Database: CORUM
Description: The high-mobility group AT-hook 1 (HMGA1) protein is a nuclear architectural factor that can organize chromatin structures. HMGA1 physically interacts with PDX-1 and MafA, two critical transcription factors for insulin gene expression and beta-cell function, both in vitro and in vivo. Overexpression of HMGA1 significantly improves the transactivating activity of PDX-1 and MafA on human and mouse insulin promoters, while HMGA1 knockdown considerably decreased this transactivating activity. HMGA1, by regulating PDX-1- and MafA-induced transactivation of the INS gene promoter, plays a critical role in pancreatic beta-cell function and insulin production (PMID: 25628604).
Functions: glucose homeostasis
Cell line: in vitro
Purification: gst pull down
Reference: PMID 25628604

Subunits (2):
- HMGA1 (high mobility group AT-hook 1): High mobility group protein HMG-I/HMG-Y
- PDX1 (pancreatic and duodenal homeobox 1): Pancreas/duodenum homeobox protein 1
